Organism: Bacillus subtilis (strain 168)

Member: Intracellular exo-alpha-L-arabinofuranosidase 2, gene abf2 (BSU28510), UniProt P94552, EC 3.2.1.55
  Hydrolysis of terminal non-reducing alpha-L-arabinofuranoside residues in alpha-L-arabinosides. PMID:18757805
  Location: Cytoplasm
Member: Intracellular exo-alpha-(1->5)-L-arabinofuranosidase 1, gene abfA (BSU28720), UniProt P94531, EC 3.2.1.55
  Hydrolysis of terminal non-reducing alpha-L-arabinofuranoside residues in alpha-L-arabinosides. PMID:18757805, PMID:38502253
  (20S)-ginsenoside Rc + H2O => L-arabinofuranose + (20S)-ginsenoside Rd [RHEA:79315] PMID:38502253
  Regulation: At a concentration of 5 mM, K(+), Cu(2+) and Ni(2+) exhibit inhibitory effects on the activity (PubMed:38502253). Additionally, the chemical reagent SDS also displays a certain degree of inhibition (PubMed:38502253). Enzymatic activity is largely unaffected by product feedback inhibition (PubMed:38502253).
  Location: Cytoplasm
Member: Extracellular endo-alpha-(1->5)-L-arabinanase 2, gene abn2 (BSU39330), UniProt P42293, EC 3.2.1.99
  Endohydrolysis of (1->5)-alpha-arabinofuranosidic linkages in (1->5)-arabinans. PMID:20883454
  Cofactors: Ca(2+)
  Location: Secreted
  Function: Involved in the degradation of arabinan and is a key enzyme in the complete degradation of the plant cell wall. Catalyzes the internal cleavage of alpha-(1->5)-L-arabinofuranosyl residues of the alpha-1,5-L-arabinan to produce arabino-oligosaccharides and L-arabinose. It is also active toward linear branched sugar beet arabinan, and pectin from apple.
Member: Extracellular endo-alpha-(1->5)-L-arabinanase 1, gene abnA (BSU28810), UniProt P94522, EC 3.2.1.99
  Endohydrolysis of (1->5)-alpha-arabinofuranosidic linkages in (1->5)-arabinans. PMID:15556708
  Cofactors: Ca(2+)
  Location: Secreted
  Function: Involved in the degradation of arabinan and is a key enzyme in the complete degradation of the plant cell wall. Catalyzes the internal cleavage of alpha-(1->5)-L-arabinofuranosyl residues of linear 1,5-alpha-L-arabinan and of branched sugar beet arabinan. It displays no activity against heavily substituted arabinans or a range of other polysaccharides (larch wood arabinogalactan, wheat arabinoxylan and p-nitrophenyl-alpha-L-arabinofuranoside). The enzyme activity is progressively reduced as alpha-(1->5)-chains become shorter or more highly substituted.

Pathway: L-arabinan degradation (glycan metabolism) in Bacillus subtilis (strain 168).
